One subsystem of Ankrah2021 - Genome scale metabolic model of Drosophila gut microbe Lactobacillus plantarum (BioModels MODEL2002040006), a genome-scale metabolic model of Lactiplantibacillus plantarum: 1 reaction.

- 0.1294 capsular polysaccharide linkage unit, LPL specific + 0.000617 DNA, LPL specific + 0.00013 lipoteichoic acid (n=25, LPL specific) + 1e-05 moldybdopterin guanine dinucleotide + 0.1462 peptidoglycan + 0.00243 L. plantarum-specific protein composition for biomass version 6.0 + 0.002784 RNA, LPL specific + 0.01378 ribitol teichoic acid (n=25) with glucose substitutions + 27.2 ATP + 1e-05 Biotin + 1.8e-05 Cardiolipin (LPL specific) + 0.0002 Coenzyme A + 27.2 H2O + 0.000164 1-lysyl-phosphatidyl glycerol (LPL specific) + 0.0002 Nicotinamide adenine dinucleotide + 0.000625 Phospatidylglycerol (LPL specific) + 1e-06 Pyridoxal 5-phosphate + 1e-05 5,6,7,8-Tetrahydrofolate + 1e-05 Thiamine diphosphate + 0.0002 Undecaprenyl diphosphate → 27.2 ADP + 27.2 H+ + 27.2 Phosphate in the cytoplasm. LP_biomass, no gene assigned.

Subsystem: biomass equation